(R)-pantothenate biosynthesis in Vibrio campbellii (strain ATCC BAA-1116)

Class: Cofactor biosynthesis

Sub-pathway: (R)-pantoate from 3-methyl-2-oxobutanoate
Step 1 of 2: 3-methyl-2-oxobutanoate hydroxymethyltransferase, gene panB (VIBHAR_03450), UniProt A7MYX2, EC 2.1.2.11
  (6R)-5,10-methylene-5,6,7,8-tetrahydrofolate + 3-methyl-2-oxobutanoate + H2O = 2-dehydropantoate + (6S)-5,6,7,8-tetrahydrofolate [RHEA:11824]
  Cofactors: Mg(2+)
  Location: Cytoplasm
  Function: Catalyzes the reversible reaction in which hydroxymethyl group from 5,10-methylenetetrahydrofolate is transferred onto alpha-ketoisovalerate to form ketopantoate.
  Evidence for the pathway: by sequence model

Sub-pathway: (R)-pantothenate from (R)-pantoate and beta-alanine
Step 1 of 1: Pantothenate synthetase, gene panC (VIBHAR_03451), UniProt A7MYX3, EC 6.3.2.1
  (R)-pantoate + beta-alanine + ATP = (R)-pantothenate + AMP + diphosphate + H(+) [RHEA:10912]
  Location: Cytoplasm
  Evidence for the pathway: by sequence model
